Organism: Mannheimia succiniciproducens (strain KCTC 0769BP / MBEL55E)

Regulator: HTH-type transcriptional repressor PurR, gene purR (MS1063), UniProt Q65TP0
  Function: Is the main repressor of the genes involved in the de novo synthesis of purine nucleotides, regulating purB, purC, purEK, purF, purHD, purL, purMN and guaBA expression. PurR is allosterically activated to bind its cognate DNA by binding the purine corepressors, hypoxanthine or guanine, thereby effecting transcription repression.

Pathway: purine nucleotide biosynthesis (purine metabolism) in Mannheimia succiniciproducens (strain KCTC 0769BP / MBEL55E).
